miglyol 812
Rattus norvegicus, Comparative Toxicogenomics Database, MeSH C022834

Effects on cell and tissue processes:
- miglyol 812 affects regulation of response to drug, in Blood (PMID 2571709)
